Operon: rph-pyrE
Species: Escherichia coli K-12 MG1655
Database: RegulonDB 14.5
Location: 3815127-3816549, reverse strand
Promoter sequences: the transcription start is the capital letter

Genes in order:
1. rph (b3643): truncated RNase PH
2. pyrE (b3642): orotate phosphoribosyltransferase

Transcription units:
- rph, from promoter rphp, start -31 from rph, sequence ttatagccatcgatgccttgtcaggataggaataaccgccggaagtccgtataatgcgcaGccacatttgtttcaagccgg; ends at a mapped terminator. Strong evidence, PMID 1375912, 6207018.
- rph, pyrE, from promoter rphp, start -31 from rph, sequence ttatagccatcgatgccttgtcaggataggaataaccgccggaagtccgtataatgcgcaGccacatttgtttcaagccgg; ends at a mapped terminator. Strong evidence, PMID 1375912, 6207018, 8501045.
